GAREM1 (family with sequence similarity 59, member A)
Signalling relations curated in SPIKE. Organism: Homo sapiens.

- Upstream: CREB1 activates (+) GAREM1 by transcription regulation. CREB1 TF target genes [Sherman 2010, PMID 20864035]
- Interacts with: GRB2 [PMID 19509291]; PTPN11 [PMID 19509291]